Organisms with evidence: Arabidopsis thaliana
Source: PlantCyc 17.0

Reaction steps:
1. oxaloacetate + L-glutamate <=> L-aspartate + 2-oxoglutarate (EC 2.6.1.1)
   enzyme: aspartate transaminase [Arabidopsis thaliana], encoded by ACS12 (AT5G51690); evidence: PMID 12968022. Note: When recombinantly expressed in E. coli, this enzyme was shown not to have ACS activity.
   enzyme: aspartate transaminase [Arabidopsis thaliana], encoded by ASP2 (AT5G19550); located in cytosol; evidence: PMID 12068109. Note: Two genes, ASP2 and ASP4, encode cytosolic aspartate aminotransferase (AAT). ASP2 encodes the major cytosolic isoform. ASP2 mutants have less than 6% cytosolic AAT activity. One of the ASP2 mutants, aat2-2, shows a reduction of aspartate level in light-grown plants, and a reduction of aspartate-derived asparagine level in dark-grown plants. It supports the model that ASP2 is responsible for synthesizing the bulk of aspartate in the light, which supplies the precursor for asparagine synthesis in the dark. In addition, the aat2-2 mutant has a dramatic decrease in aspartate and asparagine levels in siliques, indicating it is also responsible for aspartate and asparagine synthesis for seed storage.
   enzyme: Aspartate aminotransferase 3, chloroplastic, encoded by AT5G11520
   enzyme: aspartate transaminase [Arabidopsis thaliana], encoded by ASP1 (AT2G30970); located in mitochondrion
   enzyme: aspartate transaminase [Arabidopsis thaliana], encoded by ACS10 (AT1G62960); evidence: PMID 12968022
   enzyme: Aspartate aminotransferase, cytoplasmic isozyme 2, encoded by AT1G62800
   enzyme: aspartate aminotransferase [Megathyrsus maximus], gene not recorded
   enzyme: Bifunctional aspartate aminotransferase and glutamate/aspartate-prephenate aminotransferase [Arabidopsis thaliana], encoded by AT2G22250; located in plastid
   enzyme: aspartate transaminase [Arabidopsis thaliana], encoded by ASP5 (AT4G31990); located in plastid
   enzyme: aspartate transaminase [Panicum miliaceum], encoded by AAT3; located in mitochondrion. Note: Three isoforms of aspartate transaminase were found in Panicum miliaceum. This is the mitochondrial isoform.
   enzyme: aspartate transaminase [Zea mays], encoded by Zm00001d018386; located in plastid stroma; evidence: PMID 23933881, 22186372, 1200976. Note: Likely plastidic, based on sequence. Of 5 members of the maize GOT family, the only isoform found at high levels of protein in mature green leaf lamina at V8 growth stage. It plays a major role in maize photosynthesis, with aspartate accounting for 1/4 of fixed C02 sent to bundle sheath cells for subsequent decarboxylation. The other GOT members include GDQC-108917,GDQC-107064,GDQC-106766, and GDQC-113402, first described by.
2. L-aspartate + ATP => L-aspartyl-4-phosphate + ADP (EC 2.7.2.4)
   enzyme: aspartate kinase [Arabidopsis thaliana], encoded by AT3G02020; evidence: PMID 12602885. Note: Aspartate kinase (AK) is a key enzyme in the biosynthsis of aspartate family amino acids such as lysine, threonine, isoleucine, and methionine. In plants, two types of AK are known: one is sensitive to feedback inhibition by threonine and carries both AK and homoserine dehydrogenase (HSD) activities catalyzing the first and third step of threonine biosynthesis. The other one is monofunctional, sensitive to lysine and synergistically S-adenosylmethionine, and has only AK activity. In Arabidopsis, there are two bifunctional AK/HSD genes and three reported monofunctional AK genes.
   enzyme: aspartate kinase [Arabidopsis thaliana], encoded by AK-HSDH2 (AT4G19710); evidence: PMID 16216875. Note: The Arabidopsis gene AK-HSDH2 was overexpressed in E. coli, purified to homogeneity, and characterized. The enzyme was shown to be bifunctional and to have both aspartate kinase and homoserine dehydrogenase activities.
   enzyme: aspartate kinase [Arabidopsis thaliana], encoded by AK-HSDH1 (AT1G31230); evidence: PMID 16216875. Note: The Arabidopsis gene AK-HSDH1 was overexpressed in E. coli, purified to homogeneity, and characterized. The enzyme was shown to be bifunctional and to have both aspartate kinase and homoserine dehydrogenase activities.
3. L-aspartyl-4-phosphate + NADPH + H+ <=> L-aspartate 4-semialdehyde + phosphate + NADP+ (EC 1.2.1.11)
   enzyme: aspartate semialdehyde dehydrogenase [Arabidopsis thaliana], gene not recorded; evidence: PMID 11812229. Note: Aspartate semialdehyde dehydrogenase (ASDH) produces the branch point intermediate between the lysine and threonine/methionine pathways.
4. L-aspartate 4-semialdehyde + NAD(P)H + H+ => L-homoserine + NAD(P)+ (EC 1.1.1.3)
   enzyme: homoserine dehydrogenase [Arabidopsis thaliana], encoded by AK-HSDH2 (AT4G19710); evidence: PMID 16216875. Note: The Arabidopsis gene AK-HSDH2 was overexpressed in E. coli, purified to homogeneity, and characterized. The enzyme was shown to be bifunctional and to have both aspartate kinase and homoserine dehydrogenase activities.
   enzyme: homoserine dehydrogenase [Arabidopsis thaliana], encoded by AK-HSDH1 (AT1G31230); evidence: PMID 16216875. Note: The Arabidopsis gene AK-HSDH1 was overexpressed in E. coli, purified to homogeneity, and characterized. The enzyme was shown to be bifunctional and to have both aspartate kinase and homoserine dehydrogenase activities.
5. L-homoserine + ATP => H+ + O-phospho-L-homoserine + ADP (EC 2.7.1.39)
   enzyme: homoserine kinase [Arabidopsis thaliana], encoded by HSK (AT2G17265); located in chloroplast; evidence: PMID 10562426. Note: The Arabidopsis homoserine kinase is most likely located in the chloroplast given that the protein has a plastid transit peptide. The protein is encoded by a single gene in the Arabidopsis genome.
6. O-phospho-L-homoserine + H2O => phosphate + L-threonine (EC 4.2.3.1)
   enzyme: threonine synthase [Arabidopsis thaliana], encoded by MTO2 (AT4G29840); evidence: PMID 16319072, 9748328
7. L-threonine => (Z)-2-aminobutenoate + H2O
   no enzyme is linked to this step in the database
8. (Z)-2-aminobutenoate => 2-iminobutanoate (spontaneous)
9. 2-iminobutanoate + H2O => 2-oxobutanoate + ammonium (EC 3.5.99.10; spontaneous)
   follows step 7
10. H+ + pyruvate + 2-oxobutanoate => (S)-2-aceto-2-hydroxybutanoate + CO2 (EC 2.2.1.6)
   enzyme: acetolactate synthase [Arabidopsis thaliana], encoded by AT3G48560; evidence: PMID 7767237, 16594052. Note: Acetolactate synthase is the first common enzyme in the biosynthetic pathways of branched-chain amino acids leucine, isoleucine and valine. It is feedback inhibited by the end products leucine, isoleucine and valine. The enzyme is also the target of three classes of herbicides. Point mutations of the enzyme have been isolated and the plants were shown to be herbicide resistant. The sequence of the enzyme is highly conserved in bacteria, yeast and higher plants. The Arabidopsis protein sequence has a chloroplast transit peptide.
   follows step 7
11. H+ + (S)-2-aceto-2-hydroxybutanoate + NADPH => (R)-2,3-dihydroxy-3-methylpentanoate + NADP+ (EC 1.1.1.86)
   no enzyme is linked to this step in the database
12. (R)-2,3-dihydroxy-3-methylpentanoate => (3S)-3-methyl-2-oxopentanoate + H2O (EC 4.2.1.9)
   no enzyme is linked to this step in the database
13. L-glutamate + (3S)-3-methyl-2-oxopentanoate <=> L-isoleucine + 2-oxoglutarate (EC 2.6.1.42)
   enzyme: branched-chain-amino-acid transaminase [Arabidopsis thaliana], encoded by Atbact-5 (AT5G65780); located in chloroplast; evidence: PMID 12068099. Note: Atbcat-2 (AT1G10070), Atbcat-3 (AT3G49680) and Atbcat-5 (AT5G65780) each encodes a chloroplast branched-chain amino acid aminotransferase. They can complement the yeast leu/iso-leu/val auxotrophy mutant. The location of the enzymes in chloroplast suggested their roles in branched-chain amino acid biosynthesis.
   enzyme: branched-chain amino acid aminotransferase [Arabidopsis thaliana], encoded by Atbcat-2 (AT1G10070); located in chloroplast; evidence: PMID 12068099. Note: Atbcat-2 (AT1G10070), Atbcat-3 (AT3G49680) and Atbcat-5 (AT5G65780) each encodes a chloroplast branched-chain amino acid aminotransferase. They can complement the yeast leu/iso-leu/val auxotrophy mutant. The location of the enzymes in chloroplast suggested their roles in branched-chain amino acid biosynthesis.
   enzyme: branched-chain amino acid aminotransferase [Arabidopsis thaliana], encoded by Atbcat-3 (AT3G49680); located in chloroplast; evidence: PMID 18162591, 12068099. Note: Atbcat-2 (AT1G10070), Atbcat-3 (AT3G49680) and Atbcat-5 (AT5G65780) each encodes a chloroplast branched-chain amino acid aminotransferase. They can complement the yeast leu/iso-leu/val auxotrophy mutant. The location of the enzymes in chloroplast suggested their roles in branched-chain amino acid biosynthesis.
   enzyme: branched-chain amino acid aminotransferase [Arabidopsis thaliana], encoded by Atbcat-1 (AT1G10060); located in mitochondrion; evidence: PMID 15821880, 12068099. Note: Atbcat-1 (AT1G10060) encodes a mitochondrial branched-chain amino acid aminotransferase. It can complement the yeast leu/iso-leu/val auxotrophy mutant. The location of the enzyme in mitochondria suggested its role in branched-chain amino acid degradation. In-vitro assay of purified recombinant Atbcat-1 indicated the enzyme is capable degrade all three branched-chain amino acids. It has highest substrate affinity towards isoleucine, followed by leucine then valine.

Genes (20): ACS12, ASP2, AT5G11520, ASP1, ACS10, AT1G62800, AT2G22250, ASP5, AAT3, Zm00001d018386, AT3G02020, AK-HSDH2, AK-HSDH1, HSK, MTO2, AT3G48560, Atbact-5, Atbcat-2, Atbcat-3, Atbcat-1

The pathway described above is: superpathway of L-isoleucine biosynthesis I

Identifier: PWY-3001
Pathway class: L-isoleucine Biosynthesis
Sub-pathways: L-isoleucine biosynthesis I (from threonine); L-threonine biosynthesis; L-homoserine biosynthesis; L-aspartate biosynthesis

Summary:
In AraCyc: This pathway has been computationally predicted to exist in Arabidopsis thaliana and has been filtered through a preliminary screen of human curation, during which it was assessed, based on various cues found in the literature (e.g.: chemical compounds found in Arabidopsis; mention of pathway/reactions), that the pathway might be relevant in Arabidopsis. Nevertheless, its existence in Arabidopsis requires to be experimentally ascertained. Further curation will ensue to confirm the first pass of validation.
